STARD9 (Homo sapiens): relations recorded in Comparative Toxicogenomics Database
Gene-to-gene relations here were derived automatically, often by joining two papers through a shared chemical. They need not mean that one gene acts on the other.

STARD9 has its expression controlled by TGFB1 [PMID 30165855].
STARD9 has its state changed by AQP7 [PMID 11972053, 32406909]; AQP9 [PMID 11972053, 19341753, 32406909]; AS3MT [PMID 28537708, 32406909]; CTSL [PMID 23968587, 32406909]; GSTO1 [PMID 16930657, 32406909]; PNP [PMID 12928150, 19248796, 32406909]; SLCO1B1 [PMID 16479312, 32406909].
STARD9 is affected by 17beta-estradiol [PMID 30165855]; N(alpha)-methyl-L-tryptophan [PMID 31054353]; aflatoxin B1 [PMID 21641981, 30157460]; all-trans-retinoic acid [PMID 33167477]; arsenite(3-) [PMID 32406909]; bisphenol A [PMID 31601247]; cisplatin [PMID 27392435]; ethanol [PMID 23378141]; ethyl methanesulfonate [PMID 23649840]; folic acid [PMID 23378141]; formaldehyde [PMID 23649840]; methyl methanesulfonate [PMID 23649840]; naphthoquinone [PMID 23811387]; nickel atom [PMID 24768652, 25583101]; paracetamol [PMID 22230336, 29067470, 33387578]; potassium chromate [PMID 22714537]; quercetin [PMID 21632981]; ribonucleotide; sodium arsenite [PMID 21457566, 29301061, 29361514]; titanium dioxide [PMID 34973136].
STARD9 is in a complex with G3BP1.